Ortholog: disabled homolog 2-interacting protein
KEGG ortholog K19901
Symbol: DAB2IP, AIP1

## Pathways
Apoptosis (map04210)
TNF signaling pathway (map04668)

## Genes in model organisms
Homo sapiens (human): DAB2IP
Mus musculus (house mouse): Dab2ip
Rattus norvegicus (rat): Dab2ip
Danio rerio (zebrafish): dab2ipa, dab2ipb

## References
Min W et al. AIP1 recruits phosphatase PP2A to ASK1 in tumor necrosis factor-induced ASK1-JNK activation. Circ Res 102:840-8 (2008) doi:10.1161/CIRCRESAHA.107.168153
